One subsystem of Koduru2022 - Lactobacillus salivarius ATCC 11741 (BioModels MODEL2210190008), a genome-scale metabolic model of Ligilactobacillus salivarius DSM 20555 = ATCC 11741: 6 reactions and 4 genes.

1. 2 oxobutanoyl coa phosphotransacetylation
   2-Methylbutanoyl-CoA + Phosphate -> 2 methylbutanoyl p + CoA  (cytoplasm)
   Genes: COBRAProtein414

2. isovaleryl coa phosphotransacetylation
   Isovaleryl-CoA + Phosphate -> CoA + Isovaleryl phosphate  (cytoplasm)
   Genes: COBRAProtein414

3. isobutyryl phosphotransacetylase
   Isobutyryl-CoA + Phosphate -> CoA + Isobutyryl phosphate  (cytoplasm)
   Genes: COBRAProtein414

4. propanoyl CoA formate C propanoyltransferase, EC 2.3.1, 2.3.1.54
   2-Oxobutanoate + CoA <-> Formate + Propanoyl-CoA  (cytoplasm)
   Genes: COBRAProtein352

5. propanoyl CoA phosphate propanoyltransferase, EC 2.3.1.8
   Phosphate + Propanoyl-CoA <-> CoA + Propanoyl phosphate  (cytoplasm)
   Genes: COBRAProtein414

6. ATP propanoate phosphotransferase, EC 2.7.2.1
   ATP + Propionate (n-C3:0) <-> ADP + Propanoyl phosphate  (cytoplasm)
   Genes: COBRAProtein21 or COBRAProtein20

Subsystem: Propanoate metabolism